Organism: Homo sapiens
Source: CollecTRI2
Regulator class: other regulator or complex
Content: signed links from curated resources and from text mining of abstracts (ExTRI2); counts in brackets are statements of an increase or a decrease

Activated targets (3):
- CCND1 (cyclin D1): SIGNOR (2 up, 0 down); PMID 15665309
- MYC (MYC proto-oncogene, bHLH transcription factor): SIGNOR (2 up, 0 down); PMID 15665309
- BCL2 (BCL2 apoptosis regulator): SIGNOR (2 up, 0 down); PMID 15665309

Regulator: GH1 (growth hormone 1)
